MNXR181113: alcohol dehydrogenase [NAD(P)+]

Reaction: NADH + (S)-(-)-citronellal = (1S,2S,4R)-isodihydrocarveol + NAD(+)
Not balanced or not checked.
EC numbers: 1.1.1.71 (alcohol dehydrogenase [NAD(P)(+)])

The same reaction in each source database:
- ModelSEED rxn35777 (alcohol dehydrogenase [NAD(P)+]; ALCOHOL-DEHYDROGENASE-NADP+-RXN.c.metaexp.CPD-10029_CPD-7986_NAD_NADH; alcohol dehydrogenase [NAD(P)]; alcohol:NAD(P)+ oxidoreductase; aldehyde reductase (NADPH/NADH); retinal reductase): NAD + H+ + (1S,2S,4R)-Iso-dihydrocarveol = NADH + (S)-(-)-Citronellal
